Therapeutic Process: fCA‐BExo accumulates at osteoporosis lesions via CD44‐mediated homing effects
Transcriptomics Guided Engineering of Exosome‐Encapsulated Bifunctional Nanosheets Targeting the Immune‐PI3K/Akt Axis for Osteoporosis Therapy. Rongze Tang, et al. Adv Sci (Weinh). 2025 Dec;12(47). PMC12713082, S1

Therapeutic Process: fCA‐BExo accumulates at osteoporosis lesions via CD44‐mediated homing effects. The nanosheet component efficiently scavenges excess reactive oxygen species (ROS) through catalase‐like activity, activating the Nrf2 antioxidant pathway to mitigate mitochondrial damage. Concurrently, it suppresses hyperactivation of the PI3K‐Akt‐mTOR signaling axis, blocking NFATc1‐driven osteoclast differentiation. The exosomes release BMP2 to stimulate osteogenic differentiation of BMSCs, establishing a dynamic balance between “osteoclast inhibition and osteogenesis promotion”. (created in BioRender. 2, 1. (2025) https://BioRender.com/n78z61z)

Possible Homo sapiens genes, matched automatically to the figure's text: BLOC1S4, ANO1, ANO10, ANO2, ANO3, ANO4, ANO5, ANO6, ANO7, ANO8, ANO9, IMMT, BMP2, ATP8A2, MTG1, TRAF6, ICAM1, ICAM2, ICAM3, ICAM4, ICAM5, CBLIF, NLRP5, ACP5, CD40LG, TRAF2, TRRAP, TDRD7, SCYL1, CTSA, CTSB, CTSC, CTSD, CTSE, CTSF, CTSG, CTSH, CTSK, CTSL, CTSO, CTSS, CTSV, CTSW, CTSZ, MMP1, MMP2, MMP3, MMP7, MMP8, MMP9, MMP10, MMP11, MMP12, MMP13, MMP14, MMP15, MMP16, MMP17, MMP19, MMP20, MMP21, MMP23B, MMP24, MMP25, MMP26, MMP27, MMP28, RORC, IL6
